# maternal embryonic leucine zipper kinase
KEGG ortholog K08799
Symbol: MELK
EC: 2.7.11.1

## Functional classification
  KEGG Orthology (KO) > Brite Hierarchies > Protein families: metabolism > Protein kinases
  Enzymes > 2. Transferases > 2.7  Transferring phosphorus-containing groups > 2.7.11  Protein-serine/threonine kinases > 2.7.11.1  non-specific serine/threonine protein kinase
  Protein kinases > Serine/threonine kinases: CAMK group > CAMKL family

## Genes in model organisms
  Homo sapiens (human): MELK
  Mus musculus (house mouse): Melk
  Caenorhabditis elegans (nematode): pig-1
  Rattus norvegicus (rat): Melk
  Danio rerio (zebrafish): melk

## References
  Beullens M et al. Substrate specificity and activity regulation of protein kinase MELK. J Biol Chem 280:40003-11 (2005) PMID:16216881
